MNXR200085: soluble epoxide hydrolase

Reaction: 17,18-epoxy-(5Z,8Z,11Z,14Z)-eicosatetraenoate + H(+) + H2O = 17,18-DiHETE
Mass and charge balanced.
Compounds:
- 17,18-epoxy-(5Z,8Z,11Z,14Z)-eicosatetraenoate (MNXM1368188; chebi:76633), C20H29O3, charge -1, SMILES CCC1OC1C/C=C\C/C=C\C/C=C\C/C=C\CCCC(=O)[O-]
- H(+) (MNXM1; mnx:PROTON), H, charge 1, SMILES [H+]
- H2O (WATER; mnx:WATER), H2O, charge 0, SMILES [H]O[H]
- 17,18-DiHETE (MNXM33583; chebi:88349), C20H32O4, charge 0, SMILES CCC(O)C(O)C/C=C\C/C=C\C/C=C\C/C=C\CCCC(=O)O
EC numbers: 3.3.2.10 (soluble epoxide hydrolase)

The same reaction in each source database:
- MetaCyc RXN-23497: 17(18)-EpETE + H2O => 17,18-diHETE
